C4-dicarboxylate transporter, DcuC family
KEGG ortholog K03326
Symbol: TC.DCUC, dcuC, dcuD

Functional classification:
KEGG Orthology (KO) > Brite Hierarchies > Protein families: signaling and cellular processes > Transporters
Transporters > Other transporters > Electrochemical potential-driven transporters

Genes in model organisms:
Escherichia coli K-12 MG1655: dcuC, dcuD

Cross-references:
COG: COG3069
GO: 0015556
TC: 2.A.61.1
